Ubiquinone biosynthesis in Rickettsia typhi (strain ATCC VR-144 / Wilmington)

Class: Cofactor biosynthesis

Member: Ubiquinone/menaquinone biosynthesis C-methyltransferase UbiE, gene ubiE (RT0675), UniProt Q68W57, EC 2.1.1.163, 2.1.1.201
  a 2-demethylmenaquinol + S-adenosyl-L-methionine = a menaquinol + S-adenosyl-L-homocysteine + H(+) [RHEA:42640]
  a 2-methoxy-6-(all-trans-polyprenyl)benzene-1,4-diol + S-adenosyl-L-methionine = a 5-methoxy-2-methyl-3-(all-trans-polyprenyl)benzene-1,4-diol + S-adenosyl-L-homocysteine + H(+) [RHEA:28286]
  Function: Methyltransferase required for the conversion of demethylmenaquinol (DMKH2) to menaquinol (MKH2) and the conversion of 2-polyprenyl-6-methoxy-1,4-benzoquinol (DDMQH2) to 2-polyprenyl-3-methyl-6-methoxy-1,4-benzoquinol (DMQH2).
  Evidence for the pathway: by sequence model
Member: Ubiquinone biosynthesis O-methyltransferase, gene ubiG (RT0613), UniProt Q68WB5, EC 2.1.1.222, 2.1.1.64
  a 3-demethylubiquinol + S-adenosyl-L-methionine = a ubiquinol + S-adenosyl-L-homocysteine + H(+) [RHEA:44380]
  a 3-(all-trans-polyprenyl)benzene-1,2-diol + S-adenosyl-L-methionine = a 2-methoxy-6-(all-trans-polyprenyl)phenol + S-adenosyl-L-homocysteine + H(+) [RHEA:31411]
  Function: O-methyltransferase that catalyzes the 2 O-methylation steps in the ubiquinone biosynthetic pathway.
  Evidence for the pathway: by sequence model
